# Melatonin (JAN)
KEGG drug D08170
Also called: Melatonina (TN); Melatobel (TN)

[Properties]
  Formula: C13H16N2O2
  Exact mass: 232.1212
  Mol weight: 232.28

[Efficacy]
  Anticonvulsant, Cerebroprotective, Sedative-hypnotic, Melatonin receptor agonist

[Targets]
  MTNR1

[Pathways of the targets]
  Neuroactive ligand-receptor interaction (hsa04080)
  Circadian entrainment (hsa04713)

[Metabolism]
  Enzyme: CYP1A2

[Class]
  Neuropsychiatric agent
  DG01589  Melatonin receptor agonist
  Metabolizing enzyme substrate
  DG01892  CYP1A2 substrate

[Classification]
  Anatomical Therapeutic Chemical (ATC) classification > N NERVOUS SYSTEM > N05 PSYCHOLEPTICS > N05C HYPNOTICS AND SEDATIVES > N05CH Melatonin receptor agonists > N05CH01 Melatonin
  Therapeutic category of drugs in Japan > 1  Agents affecting nervous system and sensory organs > 11  Agents affecting central nervous system > 119  Miscellaneous > 1190  Miscellaneous
  Drug groups > Neuropsychiatric agent > DG01589  Melatonin receptor agonist
  Drug groups > Metabolizing enzyme substrate > DG01892  CYP1A2 substrate
  Target-based classification of drugs > G Protein-coupled receptors > Rhodopsin family > Melatonin > MTNR1
  New drug approvals in Europe [br08329.html] > European public assessment reports (EPAR) authorised medicine
  New drug approvals in Japan [br08318.html] > Drugs with new active ingredients
  Drug metabolizing enzymes and transporters [br08309.html] > Drug metabolizing enzymes

[Comment]
  Hormone
  Free oxygen radical scavenger
  Same as: C01598
  Therapeutic category: 1190
  ATC code: N05CH01
  Product: D08170<JP>

[Cross-references]
  CAS: 73-31-4
  PubChem: 96024860
  ChEBI: 16796
  PDB-CCD: ML1[PDBj]
  LigandBox: D08170
  NIKKAJI: J5.258B
